Curated chemical-gene interactions, Comparative Toxicogenomics Database
Organism: Homo sapiens

The compound analog affects the localization of protein:
- AIFM1, CASP12 (PMID 19655762)

Effects on cell and tissue processes:
- the compound analog results in increased apoptotic process, in HL-60 Cells (PMID 19655762)
- Caspase Inhibitors inhibits the reaction [the compound analog results in decreased cellular metabolic process], in HL-60 Cells (PMID 19655762)
- the compound analog promotes the reaction [Doxorubicin results in decreased cellular metabolic process], in Hep G2 Cells (PMID 19655762)
- the compound analog results in decreased cellular metabolic process, in MCF-7 Cells (PMID 19655762)
- the compound analog results in decreased cellular metabolic process, in HCT116 Cells (PMID 19655762)
- the compound analog results in decreased cellular metabolic process, in Hep G2 Cells (PMID 19655762)
- the compound analog results in decreased cellular metabolic process, in HL-60 Cells (PMID 19655762)
- the compound analog results in decreased cellular metabolic process, in Breast, Cell Line, Tumor (PMID 19655762)
- the compound analog results in decreased cellular metabolic process, in Colon, Cell Line, Tumor (PMID 19655762)
- the compound analog results in decreased cellular metabolic process, in Nasopharynx, Cell Line, Tumor (PMID 19655762)
- the compound promotes the reaction [Doxorubicin results in decreased cellular metabolic process], in Hep G2 Cells (PMID 19655762)
- the compound results in decreased cellular metabolic process, in MCF-7 Cells (PMID 19655762)
- the compound results in decreased cellular metabolic process, in HCT116 Cells (PMID 19655762)
- the compound results in decreased cellular metabolic process, in Hep G2 Cells (PMID 19655762)
- the compound results in decreased cellular metabolic process, in HL-60 Cells (PMID 19655762)
- the compound results in decreased cellular metabolic process, in Nasopharynx, Cell Line, Tumor (PMID 19655762)
- the compound results in decreased cellular metabolic process, in Breast, Cell Line, Tumor (PMID 19655762)
- the compound results in decreased cellular metabolic process, in Colon, Cell Line, Tumor (PMID 19655762)
- [the compound analog results in increased negative regulation of mitotic cell cycle] which results in increased G2/M transition of mitotic cell cycle, in HL-60 Cells (PMID 19655762)
- [the compound results in increased negative regulation of mitotic cell cycle] which results in increased G2/M transition of mitotic cell cycle, in HL-60 Cells (PMID 19655762)
- the compound analog results in increased negative regulation of mitotic cell cycle, in HL-60 Cells (PMID 19655762)
- the compound results in increased negative regulation of mitotic cell cycle, in HL-60 Cells (PMID 19655762)
- the compound analog results in increased protein localization to nucleus, in HL-60 Cells, Cell Nucleus (PMID 19655762)
- the compound analog results in increased protein localization to nucleus, in HeLa Cells, Cell Nucleus (PMID 19655762)
- [the compound analog results in increased protein localization to nucleus] which affects the localization of AIFM1 protein, in HL-60 Cells, Cell Nucleus (PMID 19655762)
- [the compound analog results in increased protein localization to nucleus] which affects the localization of AIFM1 protein, in HeLa Cells, Cell Nucleus (PMID 19655762)
- [the compound analog results in increased protein localization to nucleus] which affects the localization of CASP12 protein, in HeLa Cells, Cell Nucleus (PMID 19655762)
- the compound analog results in increased stress granule assembly, in HeLa Cells (PMID 19655762)
- the compound analog results in decreased translation, in HeLa Cells (PMID 19655762)

Compound: rocaglaol (MeSH C510144)
